A compound

Properties:
  Formula: C22H18N2O9
  Exact mass: 454.1012
  Mol weight: 454.3863

Reactions:
  Prekinamycin <=> this compound (R06674)

Pathways:
  Biosynthesis of type II polyketide products (map01057)

Classification:
  Lipids > PK  Polyketides > PK08 Angucyclines

This compound is Kinamycin D.
KEGG compound C12394

Cross-references:
  CAS: 35303-14-1
  PubChem: 582784
  ChEBI: 31751
  KNApSAcK: C00018813
  3DMET: B04478
  NIKKAJI: J591.160E
